Doxepin H1-Antihistamine Action
Source: PathBank, through Pathway Commons. Organism: Homo sapiens.
Genes (8): GNAQ, GNB1, GNG2, HRH1, ITPR1, NFKB1, PLCB1, PRKCB
Small molecules (5): 1,2-diacyl-sn-glycerol; 1-phosphatidyl-1D-myo-inositol 4,5-bisphosphate; 1D-myo-inositol 1,4,5-trisphosphate; calcium(2+); histamine
These relations were computed from reaction records, so a cited paper may support only one of the underlying steps.

Relations between its molecules:
histamine affects HRH1 [PMID 2419744, 11238657, 12147327, 16354729, 18360087, 23333628].
1-phosphatidyl-1D-myo-inositol 4,5-bisphosphate is consumed under control of PLCB1 [PMID 11672421, 11752597, 15219998, 15343367, 17376402].
1-phosphatidyl-1D-myo-inositol 4,5-bisphosphate is used to produce 1D-myo-inositol 1,4,5-trisphosphate [PMID 7486687, 10579907, 11399424, 11672421, 11752597, 13678960 and 5 more]; 1,2-diacyl-sn-glycerol.
PLCB1 controls production of 1D-myo-inositol 1,4,5-trisphosphate [PMID 1319997, 1328213, 1708307, 2558572, 3144974, 7683662 and 35 more]; 1,2-diacyl-sn-glycerol [PMID 1333955, 1374290, 1376928, 1599430, 1644792, 1705565 and 20 more].
ITPR1 controls transport of the chemical calcium(2+) [PMID 1693919, 11413485, 12471263, 15545263, 16920709, 17429043 and 5 more].
Found in complexes with one another: GNAQ, GNB1, GNG2, HRH1 [PMID 7972043, 9238069, 10518015, 15004227, 15782186, 16099817 and 3 more].
GNAQ interacts with PLCB1 [PMID 11753430, 12193606, 16754659].
NFKB1 interacts with PRKCB.